Ortholog: 20beta-hydroxysteroid dehydrogenase
KEGG ortholog K28758
Symbol: desE
EC: 1.1.1.442

[Functional classification]
* KEGG Orthology (KO) > Not Included in Pathway or Brite > Unclassified: metabolism > Enzymes with EC numbers
* Enzymes > 1. Oxidoreductases > 1.1  Acting on the CH-OH group of donors > 1.1.1  With NAD+ or NADP+ as acceptor > 1.1.1.442  20beta-hydroxysteroid dehydrogenase

[Cross-references]
* COG: COG1028

[References]
* Devendran S et al. Identification and characterization of a 20beta-HSDH from the anaerobic gut bacterium Butyricicoccus desmolans ATCC 43058. J Lipid Res 58:916-925 (2017) doi:10.1194/jlr.M074914
* Doden HL et al. Structural and biochemical characterization of 20beta-hydroxysteroid dehydrogenase from Bifidobacterium adolescentis strain L2-32. J Biol Chem 294:12040-12053 (2019) doi:10.1074/jbc.RA119.009390
